Drug transport across the blood-testis barrier
Drug transport across the blood-testis barrier. Zhixiang Meng, et al. Am J Transl Res. 2022;14(9):6412-6423. PMC9556450, F2

Three bioactive peptides in the testes and their downstream signaling cascades. NC1-peptide promotes blood-testis barrier remodeling/degeneration through the mTORC1/p-rpS6/p-Akt1/2/Cdc42 signaling pathway. LG3/4/5-peptide promotes BTB integrity via the mTORC1/p-rpS6/p-Akt1/2 signaling pathway. F5-peptide promotes BTB remodeling/degeneration through the p-FAK-Y407/N-WASP/Arp3 signaling pathway.

Possible Homo sapiens genes, matched automatically to the figure's text: CDC42, RPS6, AKT1, AKT2, EPS8, F5
